U-box domain-containing protein 9
KEGG ortholog K27971
Symbol: PUB9
EC: 2.3.2.27

## Functional classification
- KEGG Orthology (KO) > Brite Hierarchies > Protein families: genetic information processing > Ubiquitin system
- Enzymes > 2. Transferases > 2.3  Acyltransferases > 2.3.2  Aminoacyltransferases > 2.3.2.27  RING-type E3 ubiquitin transferase
- Ubiquitin system > Ubiquitin ligases (E3) > U-box type E3

## Genes in model organisms
- Arabidopsis thaliana (thale cress): PUB9

## Cross-references
- GO: 0070696

## References
- Samuel MA et al. Interactions between the S-domain receptor kinases and AtPUB-ARM E3 ubiquitin ligases suggest a conserved signaling pathway in Arabidopsis. Plant Physiol 147:2084-95 (2008) PMID:18552232
